MNXR161020: Phospholipase A2 (18:0/22:6(4Z,7Z,10Z,13Z,16Z,19Z)) (phosphatidylethanolamine)

Reaction: Phosphatidylethanolamine(18:0/22:6(4Z,7Z,10Z,13Z,16Z,19Z)) (MNXM1093874) + H2O (WATER) = (4Z,7Z,10Z,13Z,16Z,19Z)-docosahexaenoate (MNXM7161) + 1-octadecanoyl-sn-glycero-3-phosphoethanolamine (MNXM722840)
Not balanced or not checked.
Compounds:
- Phosphatidylethanolamine(18:0/22:6(4Z,7Z,10Z,13Z,16Z,19Z)) (MNXM1093874; biggM:pe180226n3)
- H2O (WATER; mnx:WATER), H2O, charge 0, SMILES [H]O[H]
- (4Z,7Z,10Z,13Z,16Z,19Z)-docosahexaenoate (MNXM7161; chebi:77016), C22H31O2, charge -1, SMILES CC/C=C\C/C=C\C/C=C\C/C=C\C/C=C\C/C=C\CCC(=O)[O-]
- 1-octadecanoyl-sn-glycero-3-phosphoethanolamine (MNXM722840; chebi:75036), C23H48NO7P, charge 0, SMILES CCCCCCCCCCCCCCCCCC(=O)OC[C@@H](O)COP(=O)([O-])OCC[NH3+]

The same reaction in each source database:
- BiGG PLA2PE_STC_DHA_c (Phospholipase A2 (18:0/22:6(4Z,7Z,10Z,13Z,16Z,19Z)) (phosphatidylethanolamine)): H+ + Cervonic acid, C22:6 n-3 + 1-Acyl-sn-glycero-3-phosphoethanolamine (n-C18:0) = H2O H2O + Phosphatidylethanolamine(18:0/22:6(4Z,7Z,10Z,13Z,16Z,19Z))
